HVCN1 (Homo sapiens): relations recorded in PhosphoSitePlus

HVCN1 has its phosphorylation controlled by PRKCD [PMID 20037153, 25425665].